A lipid-related gene of Arabidopsis thaliana (LIPID MAPS Proteome Database).

EC Number: 1.2.4.4
Summary: branched-chain alpha-keto acid decarboxylase E1 beta
Catalytic Activity: 3-methyl-2-oxobutanoate + [dihydrolipoyllysine-residue (2-methylpropanoyl)transferase] lipoyllysine = [dihydrolipoyllysine-residue (2- methylpropanoyl)transferase] S-(2- methylpropanoyl)dihydrolipoyllysine + CO(2).
Function: The branched-chain alpha-keto dehydrogenase complex catalyzes the overall conversion of alpha-keto acids to acyl-CoA and CO(2). It contains multiple copies of three enzymatic components: branched-chain alpha-keto acid decarboxylase (E1), lipoamide acyltransferase (E2) and lipoamide dehydrogenase (E3) (By similarity). {ECO:0000250}.
Subcellular Location: Mitochondrion matrix {ECO:0000250}.
Subunit: Heterotetramer of alpha and beta chains. {ECO:0000250}.
KEGG pathways: Biosynthesis of secondary metabolites; Metabolic pathways
Reactome pathways: Branched-chain amino acid catabolism
GO function: 3-methyl-2-oxobutanoate dehydrogenase (2-methylpropanoyl-transferring) activity (IEA)
GO component: mitochondrion (IEA)
Domains: Thiamin diphosphate-binding fold; Transketolase, C-terminal; Transketolase, C-terminal/Pyruvate-ferredoxin oxidoreductase, domain II; Transketolase-like, pyrimidine-binding domain

Name of this entry: BCDH BETA1, branched-chain alpha-keto acid decarboxylase E1 beta subunit (Arabidopsis thaliana).